TNFRSF13C: innate immunity interactions
Curated in InnateDB. Organism: Homo sapiens.

Complex of 3 interactors (physical association). anti bait coimmunoprecipitation, lymphocyte, B-lymphoblastoid cell line, PMID 15485634
TNFRSF13C interacts with TNFSF13B (physical association). surface plasmon resonance, PMID 12571250
TNFRSF13C interacts with TRAF1 (physical association). anti tag coimmunoprecipitation, epithelial cell, embryonic kidney cell line, PMID 19698991; two hybrid, PMID 19698991; affinity chromatography technology, PMID 19698991
TNFRSF13C interacts with TRAF3IP2 (physical association). anti bait coimmunoprecipitation, splenocyte, PMID 15485634; affinity chromatography technology, PMID 15485634
TNFRSF13C interacts with Traf3 (physical association). pull down, embryonic kidney cell line, PMID 15585864
TNFRSF13C physically interacts with TRAF3 (physical interaction). anti tag coimmunoprecipitation, epithelial cell, kidney cell line, PMID 12471121; gst pull down, epithelial cell, kidney cell line, PMID 15585864